A human gene variant entry

[Variations]
mutations; OmimVar: 601762

[Networks]
Apoptosis (nt06524)

[Diseases]
Autoimmune lymphoproliferative syndromes (H00108)

This variant is CASP10 mutation.
KEGG variant 843v1, Homo sapiens
Type: Loss of function
Gene: CASP10  caspase 10

[References]
Casamayor-Polo L et al. Immunologic evaluation and genetic defects of apoptosis in patients with autoimmune lymphoproliferative syndrome (ALPS). Crit Rev Clin Lab Sci 58:253-274 (2021) PMID:33356695
